Edil3 (MGI:MGI:1329025)
GO-CAM causal activity model. Organism: Mus musculus.

Annotated activities:
- Edil3 acts causally upstream of or within positive regulation of cell-substrate adhesion [direct assay: PMID 18757743]